Pathway: L-arginine biosynthesis
Organism: Dickeya dadantii (strain 3937) (Erwinia chrysanthemi (strain 3937))

Class: Amino-acid biosynthesis

Sub-pathway: L-arginine from L-ornithine and carbamoyl phosphate
Step 2 of 3: Argininosuccinate synthase, gene argG (Dda3937_00977), UniProt P0C1A1, EC 6.3.4.5
  L-citrulline + L-aspartate + ATP = 2-(N(omega)-L-arginino)succinate + AMP + diphosphate + H(+) [RHEA:10932]
  Location: Cytoplasm
  Evidence for the pathway: by sequence model
